Glyoxalate (cpd00040) in ModelSEED biochemistry

formula C2HO3, charge -1, mass 73.0; SMILES O=CC(=O)[O-]; InChIKey HHLFWLYXYJOTON-UHFFFAOYSA-M

Synonyms: Glyoxylat; Glyoxylate; Glyoxylic acid; glyox; glyoxylate; glyoxylic acid; oxoacetate

KEGG C00048; MetaCyc GLYOX; ChEBI 36655; BiGG glx

Formed in:
- H2O + Glycine + 2 Cytochrome c3+ <=> NH3 + Glyoxalate + 2 Cytochrome c2+ (rxn00267, EC 1.4.2.1)
- H2O + NAD + Glycine <=> NADH + NH3 + Glyoxalate + H+ (rxn00268, EC 1.4.1.1, 1.4.1.10)
- H2O + O2 + Glycine => NH3 + H2O2 + Glyoxalate (rxn00269, EC 1.4.3.19, 1.4.3.2)
- 2-Oxoglutarate + Glycine <=> L-Glutamate + Glyoxalate (rxn00275, EC 2.6.1.4, 2.6.1.44)
- Oxaloacetate + Glycine <=> Glyoxalate + L-Aspartate (rxn00276, EC 2.6.1.35)
- H2O + 2 H+ + Ureidoglycolate => CO2 + 2 NH3 + Glyoxalate (rxn00327, EC 3.5.1.116, 3.5.3.19)
- 4-Hydroxy-2-oxoglutarate <=> Pyruvate + Glyoxalate (rxn00328, EC 4.1.3.16, 4.1.3.42)
- CoA + H+ + L-Malate <=> H2O + Acetyl-CoA + Glyoxalate (rxn00330, EC 2.3.3.9, 4.1.3.2)
- Malyl-CoA <=> Acetyl-CoA + Glyoxalate (rxn00331, EC 4.1.3.24)
- CO2 + 2-Hydroxy-3-oxoadipate <=> 2-Oxoglutarate + Glyoxalate + H+ (rxn00332, EC 2.2.1.5)
- O2 + Glycolate => H2O2 + Glyoxalate (rxn00333, EC 1.1.3.15)
- 3-Oxalomalate <=> Oxaloacetate + Glyoxalate (rxn00334, EC 4.1.3.13)
- erythro-3-Hydroxy-L-aspartate <=> Glycine + Glyoxalate (rxn00335, EC 4.1.3.14)
- Isocitrate <=> Succinate + Glyoxalate (rxn00336, EC 4.1.3.1)
- Ureidoglycolate <=> Glyoxalate + Urea (rxn00562, EC 4.3.2.3)
- CoA + H+ + 2-Hydroxyglutarate <=> H2O + Glyoxalate + Propionyl-CoA (rxn00680, EC 2.3.3.11)
- 2-Hydroxyglutarate => Glyoxalate + Propionyl-CoA (rxn00681)
- CoA + H+ + 3-Ethylmalate <=> H2O + Glyoxalate + Butyryl-CoA (rxn00876, EC 2.3.3.7)
- CoA + H+ + 3-Propylmalate <=> H2O + Glyoxalate + Pentanoyl-CoA (rxn02178, EC 2.3.3.12)
- O2 + 2 2,4,5-Trichlorophenoxyacetic acid => 2 Glyoxalate + 2 2,4,5-Trichlorophenol (rxn03718, EC 1.13.99.-)
- O2 + 2-Oxoglutarate + 2,4-D => CO2 + Succinate + Glyoxalate + 2,4-Dichlorophenol (rxn03719, EC 1.14.11.-)
- O2 + 2 4-CPA => 2 Glyoxalate + 2 p-Chlorophenol (rxn03786, EC 1.14.11.-)
- H2O + O2 + Sarcosine => H2O2 + Glyoxalate + Methanamine (rxn04093, EC 1.4.3.19)
- H2O + O2 + N-Ethylglycine => H2O2 + Glyoxalate + Ethylamine (rxn04094, EC 1.4.3.19)
- Glyoxalate [outside] + H+ [outside] <=> Glyoxalate [inside] + H+ [inside] (rxn05577)
- Glycolate + A <=> Glyoxalate + AH2 (rxn05851, EC 1.1.99.14)
- CPD-8528 <=> Glyoxalate + Peptidyl amide (rxn06514, EC 4.3.2.5, EC-4.3.2.5)
- 3,6,8-Trimethylallantoin => Glyoxalate + Methylurea + 1,3-Dimethylurea (rxn07772)
- O2 + FMNH2 + Sulfoacetate => H2O + Glyoxalate + FMN + Sulfite (rxn08471)
- Glycolate + Ubiquinone-8 => Glyoxalate + Ubiquinol-8 (rxn08655)
- Glycolate + 2-Demethylmenaquinone 8 <=> Glyoxalate + 2-Demethylmenaquinol 8 (rxn08657)
- Glyoxalate [inside] <=> Glyoxalate [outside] (rxn09839)
- NADH + O2 + H+ + 2,4,5-Trichlorophenoxyacetic acid => H2O + NAD + Glyoxalate + 2,4,5-Trichlorophenol (rxn11653, EC 1.14.13.-)
- H2O + O2 + tRNA containing cnm5s2U <=> H2O2 + Glyoxalate + tRNA containing 5-aminomethyl-2-thiouridine (rxn13976, EC 1.5.3.-)
- D-4-Hydroxy-2-oxoglutarate <=> Pyruvate + Glyoxalate (rxn15044, EC 4.1.1.3, 4.1.2.14)
- D-threo-Isocitric acid <=> Succinate + Glyoxalate (rxn15045, EC 4.1.3.1)
- D-erythro-Isocitric acid <=> Succinate + Glyoxalate (rxn15046, EC 4.1.3.1)
- 2 H2O + 3,6,8-Trimethylallantoin => Glyoxalate + H+ + Methylurea + 1,3-Dimethylurea (rxn15711)
- TCE epoxide => Glyoxalate (rxn16006)
- H2O + TCE => Glyoxalate + 3 Cl- (rxn16013, EC 1.14.12.11)
- threo-3-Hydroxy-D-aspartate <=> Glycine + Glyoxalate (rxn16563, EC 4.1.3.41)
- D-erythro-3-Hydroxyaspartate <=> Glycine + Glyoxalate (rxn16564, EC 4.1.3.41)
- O2 + FMNH2 + Triglycollamic acid => H2O + Glyoxalate + FMN + Iminodiacetate (rxn16639, EC 1.14.14.10)
- H2O + Glycine + 2 Cytochromes-C-Oxidized <=> NH3 + Glyoxalate + 2 H+ + 2 Cytochromes-C-Reduced (rxn19856, EC 1.4.2.1)
- Glycolate + Acceptor <=> Glyoxalate + Donor-H2 (rxn19863, EC 1.1.99.14)
- peptidylamidoglycolate <=> Glyoxalate + H+ + Peptidyl amide (rxn20515, EC 4.3.2.5)
- H2O + O2 + N-Alkylglycine <=> H2O2 + Glyoxalate + Alkylamines (rxn23600, EC 1.5.3.-, 1.5.3.20)
- 2 H2O + Acetyl-CoA => CoA + Glyoxalate + 5 H+ (rxn23808)
- (2R,3S)-beta-methylmalyl-CoA <=> Glyoxalate + Propionyl-CoA (rxn25271)
- H2O + Iminodiacetate => Glycine + Glyoxalate + 2 H+ (rxn25779)
- O2 + 2-Oxoglutarate + MCPA => CO2 + Succinate + Glyoxalate + 4-Chloro-2-methylphenol (rxn25896, EC 1.14.11.-)
- O2 + 2-Oxoglutarate + 2-chloro-4-methyl-phenoxyacetate => CO2 + Succinate + Glyoxalate + 2-Chloro-p-cresol (rxn25920, EC 1.14.11.-)
- Ureidoglycolate => CO2 + 2 NH3 + Glyoxalate (rxn31102)
- 0.5 O2 + Glycolate => H2O + Glyoxalate (rxn33878, EC 1.1.3.15)
- Glycolate + Oxidizedferredoxin <=> Glyoxalate + 2 H+ + Reducedferredoxin (rxn35210)
- O2 + 2-Oxoglutarate + 4-CPA => CO2 + Succinate + Glyoxalate + p-Chlorophenol (rxn39502)
- H2O + NADH + O2 + TCE => NAD + Glyoxalate + 3 H+ + 3 Cl- (rxn39929)
- (4S)-4-Hydroxy-2-oxoglutarate <=> Pyruvate + Glyoxalate (rxn40125, EC 4.1.3.42)
- Glycolate + ETR-Quinones <=> Glyoxalate + ETR-Quinols (rxn40571, EC 1.1.99.14)
- H2O + Iminodiacetate + Acceptor <=> Glycine + Glyoxalate + Donor-H2 (rxn40587)
- O2 + FMNH2 + ethylenediaminetriacetate => H2O + Glyoxalate + FMN + ethylenediamine-N,N'-diacetate (rxn41505)
- H2O + O2 + Glyphosate => H2O2 + Glyoxalate + AMPA (rxn42586, EC 1.4.3.19)
- O2 + EDTA + FMNH2 => H2O + Glyoxalate + FMN + H+ + ethylenediaminetriacetate (rxn43806)
- 2 NADPH + CO2 + 2 Acetyl-CoA + H+ + ETF-Oxidized <=> 2 NADP + CoA + Glyoxalate + Propionyl-CoA + ETF-Reduced (rxn44035)
- H2O + O2 + Glyoxal => H2O2 + Glyoxalate + H+ (rxn44541, EC 1.2.3.15)
- O2 + 2 Glyphosate => 2 Glyoxalate + 2 AMPA (rxn44737, EC 1.5.3.23)
- H2O + Dichloroacetate <=> Glyoxalate + 2 H+ + 2 Cl- (rxn45360)
- H2O + 1,6,8-trimethylallantoate => Glyoxalate + Methylurea + 1,3-Dimethylurea (rxn45412)
- 2 O2 + EDTA + 2 FMNH2 => 2 H2O + 2 Glyoxalate + 2 FMN + H+ + ethylenediamine-N,N'-diacetate (rxn45580, EC 1.14.14.33)
- H2O + FAD + tRNA-containing-5-CarbMeAminome-2-ThioU <=> Glyoxalate + FADH2 + tRNA-Containing-5AminoMe-2-ThioUrdines (rxn45972)
- H2O + S-(2-chlorocarboxymethyl)-glutathione <=> Glyoxalate + GSH + H+ + Cl- (rxn47534)
- Peptidyl(2-hydroxyglycine) <=> Glyoxalate + Peptidyl amide (rxn48574)
- H2O + Glycine + 2 Fe(III)-[cytochrome c] <=> NH3 + Glyoxalate + 2 H+ + 2 Fe(II)-[cytochrome c] (rxn49106)
- a [peptide]-C-terminal (2S)-2-hydroxyglycine <=> Glyoxalate + a [peptide]-C-terminal amide (rxn49377)
- Glycolate + Sulfur-Acceptors <=> Glyoxalate + 2 H+ + Donor-H2 (rxn49401)
- H2O + Ureidoglycine => NH3 + Glyoxalate + Urea (rxn50249)
- H2O + O2 + N-Alkylglycine <=> H2O2 + Glyoxalate + Aralkylamine (rxn50251)
- (2R,3S)-beta-methylmalyl-CoA <=> Glyoxalate + Propionyl-CoA (rxn50787)
- NADH + O2 + H+ + BET => H2O + NAD + Glyoxalate + (CH3)3N (rxn54482)
- N-octanoyl-(2S)-hydroxyglycine <=> Glyoxalate + octanamide (rxn54509)
- N-decanoyl-(2S)-hydroxyglycine <=> Glyoxalate + decanamide (rxn54510)
- N-dodecanoyl-(2S)-hydroxyglycine <=> Glyoxalate + Dodecanamide (rxn54511)
- N-tetradecanoyl-(2S)-hydroxyglycine <=> Glyoxalate + Myristamide (rxn54513)
- N-(9Z-octadecenoyl)-(2S)-hydroxyglycine <=> Glyoxalate + Oleamide (rxn54514)
- N-(9Z,12Z,15Z)-octadecatrienoyl-(2S)-hydroxyglycine <=> Glyoxalate + (9Z,12Z,15Z)-octadecatrienamide (rxn54516)
- O2 + L-Ascorbate + a 5-methyl-2'-deoxycytidine in DNA <=> CO2 + Glyoxalate + a (8S,9S)-5-glyceryl-2'-deoxycytidine in DNA (rxn54805)
- O2 + L-Ascorbate + a 5-methyl-2'-deoxycytidine in DNA <=> CO2 + Glyoxalate + a (8S,9R)-5-glyceryl-2'-deoxycytidine in DNA (rxn54806)
- Glycolate + 2 Cytochromes-C-Oxidized <=> Glyoxalate + 2 H+ + 2 Cytochromes-C-Reduced (rxn57916)
- Glycolate [inside] + ETR-Quinones [outside] <=> Glyoxalate [inside] + ETR-Quinols [outside] (rxn58753)
- Glycolate + NAD-P-OR-NOP <=> Glyoxalate + H+ + NADH-P-OR-NOP (rxn60316)
Consumed in:
- 2 Glyoxalate + H+ <=> CO2 + Tartronate semialdehyde (rxn00010, EC 4.1.1.47)
- L-Alanine + Glyoxalate <=> Pyruvate + Glycine (rxn00272, EC 2.6.1.44)
- NADPH + Glyoxalate + H+ => NADP + Glycolate (rxn00324, EC 1.1.1.26, 1.1.1.79)
- H2O + O2 + Glyoxalate => H2O2 + H+ + Oxalate (rxn00325, EC 1.2.3.5)
- NADP + CoA + Glyoxalate <=> NADPH + H+ + Oxalyl-CoA (rxn00326, EC 1.2.1.17)
- Glyoxalate + L-Serine <=> Glycine + Hydroxypyruvate (rxn00424, EC 2.6.1.45)
- Glyoxalate + L-Methionine <=> Glycine + 4-methylthio 2-oxobutyrate (rxn00454, EC 2.6.1.73)
- NADH + Glyoxalate + H+ => NAD + Glycolate (rxn00512, EC 1.1.1.26, 1.1.1.29)
- Glyoxalate + Propionyl-CoA <=> L-erythro-3-Methylmalyl-CoA (rxn00682, EC 4.1.3.24)
- Glyoxalate + L-Kynurenine <=> Glycine + 4-(2-Aminophenyl)-2,4-dioxobutanoate (rxn01436, EC 2.6.1.63)
- Glyoxalate + Aromatic amino acid <=> Glycine + Aromatic oxo acid (rxn02237, EC 2.6.1.60)
- H2O + NAD + Glyoxalate <=> NADH + 2 H+ + Oxalate (rxn05734)
- Glyoxalate + Menaquinol 8 => Glycolate + Menaquinone 8 (rxn08656)
- Glyoxalate + FADH2 => FAD + Glycolate (rxn11933, EC 1.1.99.14)
- H2O + Glyoxalate + Propionyl-CoA => CoA + H+ + (R)-2-Hydroxyglutarate (rxn15092, EC 2.3.3.11)
- H2O + Glyoxalate + Propionyl-CoA => CoA + H+ + (S)-2-Hydroxyglutarate (rxn15093, EC 2.3.3.11)
- Glyoxalate + Aromatic-Amino-Acids <=> Glycine + Aromatic-Oxoacids (rxn17656, EC 2.6.1.60)
- Glyoxalate + Kynurenine <=> Glycine + 4-(2-Aminophenyl)-2,4-dioxobutanoate (rxn17657, EC 2.6.1.63)
- Glyoxalate + L-Asparagine <=> Glycine + 2-Oxosuccinamate (rxn19210, EC 2.6.1.-)
- H2O + Glyoxalate + Propionyl-CoA <=> CoA + H+ + 2-HYDROXYGLUTARIC_ACID (rxn19907, EC 2.3.3.11)
- Glyoxalate + Ureidoglycine => Glycine + Oxalurate (rxn21430, EC 2.6.1.112)
- Glyoxalate + GABA <=> Glycine + 4-Oxobutanoate (rxn23587, EC 2.6.1.-, 2.6.1.96)
- NH3 + Glyoxalate => H2O + Iminoglycine (rxn23589)
- Glyoxalate + G6276-MONOMER <=> MONOMER0-2201 (rxn28658)
- Glyoxalate + CPLX0-7605 <=> CPLX0-7606 (rxn28680)
- Acetyl-CoA + Glyoxalate => CoA + L-Malate (rxn30728)
- NH3 + Glyoxalate + H+ + Cytochrome c2+ <=> H2O + Glycine + Cytochrome c3+ (rxn31395)
- 1.515 Oxaloacetate + 0.676 Glyoxalate + 0.746 L-Malate + 1.562 Citrate + 0.555 Oxalate + 1.724 cis-Aconitate <=> Organic_acids (rxn31600)
- Glyoxalate + Alanine <=> Pyruvate + Glycine (rxn33941, EC 2.6.1.44)
- Glyoxalate + Ornithine <=> Glycine + L-Glutamate5-semialdehyde (rxn38906, EC 2.6.1.13)
- Glyoxalate + H+ <=> CO2 + Formaldehyde (rxn38911, EC 4.1.1.1)
- Glyoxalate + 2 H+ + 2 e- <=> Glycolate (rxn43441)
- H2O + Glyoxalate + Propionyl-CoA <=> CoA + H+ + beta-erythro-methylmalate (rxn47372)
- Glyoxalate + L-Amino acid <=> Glycine + 2-Oxo acid (rxn48652)
- H2O + Glyoxalate + Pentanoyl-CoA <=> CoA + H+ + 3-propylmalate (rxn48910)
- H2O + Glyoxalate + Propionyl-CoA <=> CoA + H+ + 3-methylmalate (rxn52478)
- Glyoxalate + L-Kynurenine => H2O + Glycine + Kynurenate (rxn55972)
- Glyoxalate + 3-Hydroxykynurenine => H2O + Glycine + Xanthurenate (rxn55973)
- Glyoxalate + 3-Hydroxykynurenine <=> Glycine + 4-(2-Amino-3-hydroxyphenyl)-2,4-dioxobutanoate (rxn55974)
- Glyoxalate + L-2-Aminoadipate <=> Glycine + 2-Oxoadipate (rxn56663)
- Glyoxalate + L-Tyrosine <=> Glycine + p-hydroxyphenylpyruvate (rxn56664)
- Glyoxalate + L-Phenylalanine <=> Glycine + Phenylpyruvate (rxn56665)
- Glyoxalate + L-Tryptophan => Glycine + Indolepyruvate (rxn56666)
- Glyoxalate + L-Leucine <=> Glycine + 4MOP (rxn56667)
- Glyoxalate [inside] + 2 H+ [inside] + 2 e- [outside] <=> Glycolate [inside] (rxn59172)